Curated chemical-gene interactions, Comparative Toxicogenomics Database
Organism: Homo sapiens

Effects on cell and tissue processes:
- [Ribavirin affects amino acid metabolic process] which results in decreased abundance of the compound, in Lung, Cell Line, Tumor (PMID 36529159)
- [shuanghuang shengbai affects amino acid metabolic process] which affects the abundance of the compound, in Lung, Cell Line, Tumor, Serum (PMID 36933457)
- [Zoledronic Acid affects regulation of cellular metabolic process] which results in decreased abundance of the compound, in Kidney Tubules, Proximal, Epithelial Cells, Cell Line (PMID 28871336)

Compound: N-acetylalanine (MeSH C010530)
